ER stress and the caspase proteolytic system are important regulators of muscle protein homeostasis
Docosahexaenoic acid counteracts palmitate‐induced endoplasmic reticulum stress in C2C12 myotubes: Impact on muscle atrophy. Myra E. Woodworth‐Hobbs, et al. Physiol Rep. 2017 Dec;5(23):e13530. PMC5727283, F5

ER stress and the caspase proteolytic system are important regulators of muscle protein homeostasis. PA induces unfolded protein responses by activating all three arms of the ER stress system. These responses lead to activation of caspase‐3, presumably by inducing the intrinsic caspase‐3 pathway, and by increasing the expression of genes involved in autophagy. DHA counteracts the effects of PA by reducing ER stress, thus antagonizing the increase in UPR mRNAs and proteins and preventing caspase‐3 cleavage. Signaling and effector mRNAs/proteins investigated in this study are indicated in gray.

Candidate Homo sapiens genes, from OCR of the figure and alias matching: ATF6, EIF2A, XBP1, ATF4, ATG5, ATG12
